ddf (ZFIN:ZDB-GENE-070117-2010)
GO-CAM causal activity model. Organism: Danio rerio.

Annotated activities:
- ZDB-GENE-070117-2010 acts causally upstream of or within skin development [mutant phenotype: PMID 9007245]